# CapZ-interacting protein
KEGG ortholog K18615
Symbol: RCSD1, CAPZIP

Functional classification
  KEGG Orthology (KO) > Brite Hierarchies > Protein families: signaling and cellular processes > Cytoskeleton proteins
  Cytoskeleton proteins > Eukaryotic cytoskeleton proteins > Actin filaments / Microfilaments > Actin-binding proteins > Capping proteins

Genes in model organisms
  Homo sapiens (human): RCSD1
  Mus musculus (house mouse): Rcsd1
  Rattus norvegicus (rat): Rcsd1
  Danio rerio (zebrafish): dub, zgc:153184

References
  Eyers CE et al. The phosphorylation of CapZ-interacting protein (CapZIP) by stress-activated protein kinases triggers its dissociation from CapZ. Biochem J 389:127-35 (2005) PMID:15850461
